# (Gal)1 (GalNAc)1 (GlcNAc)1 (Kdn)1 (LFuc)1
KEGG glycan G03113

[Properties]
- Mass: 982.9
- Composition: (Gal)1 (GalNAc)1 (GlcNAc)1 (Kdn)1 (LFuc)1

[Cross-references]
- CCSD
- GlyTouCan: G48514VE
- JCGGDB: JCGG-STR009963
